A novel regulatory axis mechanism for pexophagy
Regulation of pexophagy by a novel TBK1-MARCHF7-PXMP4-NBR1 axis in PEX1-depleted HeLa cells. Yong Hwan Kim, et al. Autophagy. 2025 Nov 27;22(2). PMC12834161, F7

Schematic model of a novel regulatory axis mechanism for pexophagy. PEX1 depletion leads to peroxisomal dysfunction and an increase in reactive oxygen species (ROS) levels. Elevated ROS levels cause TBK1 phosphorylation at serine 172 (Ser172), leading to TBK1 activation. Activated TBK1 phosphorylates MARCHF7, which in turn promotes the ubiquitination of the peroxisomal membrane protein PXMP4 at lysine 20 (Lys20). The increased ubiquitination of PXMP4 facilitates the recruitment of the autophagy receptor protein NBR1, which mediates the degradation of dysfunctional peroxisomes through the autophagy pathway

Text mining of the figure suggests these Homo sapiens genes: PEX1, TBK1, MARCHF7, PXMP4, NBR1
